D-alanine degradation in Yersinia enterocolitica serotype O:8 / biotype 1B (strain NCTC 13174 / 8081)

Class: Amino-acid degradation

Sub-pathway: NH(3) and pyruvate from D-alanine
Step 1 of 1: D-amino acid dehydrogenase, gene dadA (YE2281), UniProt A1JQN9, EC 1.4.99.-
  a D-alpha-amino acid + A + H2O = a 2-oxocarboxylate + AH2 + NH4(+) [RHEA:18125]
  Cofactors: FAD
